Reaction: 2-oxoglutarate + deoxycylindrospermopsin + O2 = CO2 + succinate + 7-epi-cylindrospermopsin
Mass and charge balanced.
Compounds:
- 2-oxoglutarate (MNXM1368744; chebi:16810), C5H4O5, charge -2, SMILES O=C([O-])CCC(=O)C(=O)[O-]
- deoxycylindrospermopsin (MNXM507660; chebi:88050), C15H21N5O6S, charge 0, SMILES C[C@H]1[C@@H](OS(=O)(=O)O)C[C@@H]2C[C@H](CC3=CC(=O)NC(=O)N3)NC3=NC[C@H]1N32
- O2 (MNXM735438; chebi:15379), O2, charge 0, SMILES O=O
- CO2 (MNXM13; chebi:16526), CO2, charge 0, SMILES O=C=O
- succinate (MNXM25; chebi:30031), C4H4O4, charge -2, SMILES O=C([O-])CCC(=O)[O-]
- 7-epi-cylindrospermopsin (MNXM489380; chebi:88049), C15H21N5O7S, charge 0, SMILES C[C@H]1[C@@H](OS(=O)(=O)O)C[C@@H]2C[C@H]([C@H](O)C3=CC(=O)NC(=O)N3)NC3=NC[C@H]1N32

The same reaction in each source database:
- KEGG: 7-Deoxycylindrospermopsin + 2-Oxoglutarate + Oxygen <=> 7-epi-Cylindrospermopsin + Succinate + CO2

Names: 7-deoxycylindrospermopsin,2-oxoglutarate:oxygen oxidoreductase (7-hydroxylating); 7-deoxycylindrospermopsin hydroxylase
EC numbers: 1.14.11.70 (7-deoxycylindrospermopsin hydroxylase)
Source identifiers: KEGG R12510
MetaNetX MNXR163882
